A KEGG ortholog group

Reactions catalysed:
  L-Phenylalanine + Pyruvate <=> Phenylpyruvate + L-Alanine (R00692)
  L-Phenylalanine + 2-Oxoglutarate <=> Phenylpyruvate + L-Glutamate (R00694)
  L-Tyrosine + 2-Oxoglutarate <=> 3-(4-Hydroxyphenyl)pyruvate + L-Glutamate (R00734)
  L-Tyrosine + Pyruvate <=> 3-(4-Hydroxyphenyl)pyruvate + L-Alanine (R09254)

Pathways:
  Tyrosine metabolism (map00350)
  Phenylalanine metabolism (map00360)
  Phenylalanine, tyrosine and tryptophan biosynthesis (map00400)
  Tropane, piperidine and pyridine alkaloid biosynthesis (map00960)
  Metabolic pathways (map01100)
  Biosynthesis of secondary metabolites (map01110)

Functional classification:
  KEGG Orthology (KO) > Brite Hierarchies > Protein families: metabolism > Amino acid related enzymes
  Enzymes > 2. Transferases > 2.6  Transferring nitrogenous groups > 2.6.1  Transaminases > 2.6.1.28  tryptophan---phenylpyruvate transaminase
  Enzymes > 2. Transferases > 2.6  Transferring nitrogenous groups > 2.6.1  Transaminases > 2.6.1.58  phenylalanine(histidine) transaminase
  Amino acid related enzymes > Aminotransferase (transaminase) > Class I

Name of this ortholog: aromatic amino acid aminotransferase II
KEGG ortholog K05821
Symbol: ARO9
EC: 2.6.1.58, 2.6.1.28

Genes in model organisms:
  Saccharomyces cerevisiae (budding yeast): ARO9

Cross-references:
  COG: COG1167

References:
  Iraqui I et al. Characterisation of Saccharomyces cerevisiae ARO8 and ARO9 genes encoding aromatic aminotransferases I and II reveals a new aminotransferase subfamily. Mol Gen Genet 257:238-48 (1998) PMID:9491083
